Phosmet
Rattus norvegicus, Comparative Toxicogenomics Database, MeSH D010706

Phosmet metabolite results in decreased activity of protein:
- Ache (PMID 33720374)
